METTL18 (methyltransferase like 18)
Signalling relations curated in SPIKE. Organism: Homo sapiens.

- Upstream: ATM regulates (effect not stated) METTL18 by phosphorylation [Matsuoka 2007, PMID 17525332]
- Interacts with: PHYHIP (Y2H) [PMID 17145710]